Reaction: 2 Ferricytochrome c + Ubiquinol <-> 2 Ferrocytochrome c + Ubiquinone (SABIO-RK)

Bos taurus: ubiquinol---cytochrome-c reductase (EC 7.1.1.8). Source: Mechanistic differences in inhibition of ubiquinol cytochrome c reductase by the proximal Qo-site inhibitors famoxadone and methoxyacrylate stilbene (PMID 15708371).
  - Ferricytochrome c + Ubiquinol => Ubiquinone + Ferrocytochrome c; tissue heart; inhibited by Methoxyacrylate stilbene, Famoxadone; rate law Noncompetitive inhibition; pH 7.2, 25 °C; concentration(Ferricytochrome c) 5e-05 M, Ki(Famoxadone) 0.00017 mol/mol, Ki(Famoxadone) 1.95e-07 M, concentration(Famoxadone) 0 to 2e-06 M, Ki(Methoxyacrylate stilbene) 3.1e-05 mol/mol, Ki(Methoxyacrylate stilbene) 2.2e-08 M, concentration(Methoxyacrylate stilbene) 0 to 1.35e-07 M, Km(Ubiquinol) 7.2e-05 M, concentration(unknown compound) 7.4e-08 M
  - Ferricytochrome c + Ubiquinol => Ubiquinone + Ferrocytochrome c; tissue heart; inhibited by Famoxadone; concentration(Ferricytochrome c) 5e-05 M, kcat/Km(Ubiquinol) 153.3 M^-1 s^-1, concentration(Ubiquinol) 1.36e-05 to 5.44e-05 M, concentration(Famoxadone) 0.0001 M
  - Ubiquinol + Ferricytochrome c => Ferrocytochrome c + Ubiquinone; tissue heart; inhibited by Methoxyacrylate stilbene; concentration(Ubiquinol) 2.72e-05 to 0.0001088 M, concentration(Methoxyacrylate stilbene) 0.0001 M, concentration(Ferricytochrome c) 5e-05 M, kcat/Km(Ubiquinol) 75 M^-1 s^-1